# CueR - Various betaproteobacteria

Organism: Various betaproteobacteria
Source: RegPrecise 3
Regulator type: Transcription factor
Regulation mode: activator (repressor)
Genomes: Thiobacillus denitrificans (2 genes); Thauera sp. MZ1T (1 genes); Methylotenera mobilis JLW8 (4 genes)
Most common sites: ACCTTACAATTGTTGGAAGCT, ACCTTGCCATGATGGCAAGGT, ACCTTCCCACGTTGGCAAGGT, AGCTTCCAACAATTGTAAGGT, ACCTTACAATAGTGGAAAGCA, TGCTTTCCACTATTGTAAGGT

Regulated gene orthologs, most conserved first:
- copA (Copper-translocating P-type ATPase (EC 3.6.3.4)): 3 of 3 genomes (Tbd_2266, Tmz1t_3243, Mmol_1491)
- cueR (Copper-responsive transcriptional regulator, MerR family): 2 of 3 genomes (Tbd_2267, Mmol_1488)
- copZ (Copper chaperone): 1 of 3 genomes (Mmol_1489)
- cusC (Heavy metal efflux RND outer membrane protein, CzcC family): 1 of 3 genomes (Mmol_1490)

Biological process: Copper resistance
Effector: Copper ion, (Cu+)
Regulator family: MerR
